Gpat2, glycerol-3-phosphate acyltransferase 2, mitochondrial (Rattus norvegicus)
============================================================

Lipid-related gene in the LIPID MAPS Proteome Database (LMP013138). Gene ID 296130. UniProt D3ZI76.

Synonyms: RGD1304904;
Map Location: 3q36
KEGG pathways: Glycerolipid metabolism; Glycerophospholipid metabolism; Metabolic pathways; Triacylglycerol biosynthesis
Reactome pathways: Glycerophospholipid biosynthesis; Metabolism; Metabolism of lipids and lipoproteins; Phospholipid metabolism; Synthesis of PA
GO function: glycerol-3-phosphate O-acyltransferase activity (IEA)
GO process: glycerol-3-phosphate metabolic process (IEA); triglyceride biosynthetic process (IEA)
GO component: mitochondrion (IEA)
Domains: Glycerol-3-phosphate O-acyltransferase/Dihydroxyacetone phosphate acyltransferase; Phospholipid/glycerol acyltransferase